A KEGG ortholog group

## Reactions catalysed
* Benzyl isothiocyanate + H2O <=> Benzylamine + Carbonyl sulfide (R13783)
* Isothiocyanate + H2O <=> Amine + Carbonyl sulfide (R13781)

## Pathways
* Glucosinolate biosynthesis (map00966)
* Biosynthesis of secondary metabolites (map01110)

Name of this ortholog: isothiocyanate hydrolase
KEGG ortholog K29249
Symbol: saxA

## Cross-references
* COG: COG2220

## References
* Welte CU et al. Plasmids from the gut microbiome of cabbage root fly larvae encode SaxA that catalyses the conversion of the plant toxin 2-phenylethyl isothiocyanate. Environ Microbiol 18:1379-90 (2016) doi:10.1111/1462-2920.12997
* van den Bosch TJM et al. Functional Profiling and Crystal Structures of Isothiocyanate Hydrolases Found in Gut-Associated and Plant-Pathogenic Bacteria. Appl Environ Microbiol 84:AEM.00478-18 (2018) doi:10.1128/AEM.00478-18
